Organism: Plasmodium falciparum 3D7
Source: Malaria Parasite Metabolic Pathways (MPMP)

Roles in the map and the genes that fill them:
- Aminolevulinate dehydratase: PF3D7_1440300 (delta-aminolevulinic acid dehydratase porphobilinogen synthase, HemB)
- Aminolevulinate synthase: PF3D7_1246100 (delta-aminolevulinic acid synthetase)
- BCS1: PF3D7_0603200 (mitochondrial chaperone BCS1, putative)
- Coproporphyrinogen oxidase: PF3D7_1142400 (coproporphyrinogen-III oxidase HemF)
- Cytochrome b5: PF3D7_1232300 (cytochrome b5, putative)
- Cytochrome c: PF3D7_1404100 (cytochrome c, putative)
- Cytochrome c1: PF3D7_1462700 (cytochrome c1, heme protein, mitochondrial, putative, CYTC1)
- Cytochrome c2: PF3D7_1311700 (cytochrome c, putative)
- Ferrochelatase: PF3D7_1364900 (ferrochelatase, HemH)
- Guanylate cyclase: PF3D7_1138400 (guanylyl cyclase alfa Gca)
- Guanylate cyclase: PF3D7_1360500 (guanylyl cyclase beta)
- Heme oxygenase: PF3D7_1011900 (heme oxygenase)
- Holocytochrome-c synthase: PF3D7_1203600 (cytochrome c1 heme lyase, putative)
- Holocytochrome-c synthase: PF3D7_1224600 (cytochrome c heme lyase, putative)
- Porphobilinogen deaminase: PF3D7_1209600 (porphobilinogen deaminase)
- Protoporphyrinogen oxidase: PF3D7_1028100 (protoporphyrinogen oxidase)
- Uroporphyrinogen decarboxylase: PF3D7_0607300 (uroporphyrinogen III decarboxylase)
- Uroporphyrinogen-III synthase: PF3D7_1247600 (uroporphyrinogen-iii synthase, putative)

Pathway name: Porphyrin metabolism

Category: Biochemistry > Cofactors & Other Substances
